Pathway figure: Proposed model of the relationship between p70S6K2 and the HH pathway
Paper: Inhibition of p70S6K2 down-regulates Hedgehog/GLI pathway in non-small cell lung cancer cell lines. Shinji Mizuarai, et al. Mol Cancer. 2009;8:44-44. PMC2714036, Figure 6
Text mining of the figure suggests these Homo sapiens genes: PIK3R5, PIK3CB, PIK3R3, PIK3R4, PIK3CA, PIK3CD, PIK3R6, GSK3B, SMO, PIK3CG, GLI1, PTCH1

Caption: Proposed model of the relationship between p70S6K2 and the HH pathway. The activation of the canonical HH pathway is initiated by binding of the HH ligand to its receptor PTCH, which relieves the repression of SMOH. The activation of SMOH is translated into GLI zinc-finger transcription factors. Glycogen synthase kinase-3 beta (GSK3β) negatively regulates GLI transcription factors cooperating with other kinases such as PKA and CK1s. GSK3β is negatively regulated through phosphorylation by p70S6K2 which is a downstream effecter of the PI3K pathway.
